MNXR157359: Fatty Acid Beta Oxidation (C16:4->C16:3), Peroxisomal

Reaction: H(+) (MNXM1) + NADPH (MNXM738702) + (2E,4Z,7Z,10Z)-hexadecatetraenoyl-CoA (MNXM744730) = NADP(+) (MNXM5) + 3,7,10-Hexadecatrienoyl Coenzyme A (MNXM744429)
Mass and charge balanced.
Compounds:
- H(+) (MNXM1; mnx:PROTON), H, charge 1, SMILES [H+]
- NADPH (MNXM738702; chebi:57783), C21H26N7O17P3, charge -4, SMILES NC(=O)C1=CN([C@@H]2O[C@H](COP(=O)([O-])OP(=O)([O-])OC[C@H]3O[C@@H](N4C=NC5=C4N=CN=C5N)[C@H](OP(=O)([O-])[O-])[C@@H]3O)[C@@H](O)[C@H]2O)C=CC1
- (2E,4Z,7Z,10Z)-hexadecatetraenoyl-CoA (MNXM744730; chebi:233783), C37H54N7O17P3S, charge -4, SMILES CCCCC/C=C\C/C=C\C/C=C\C=C\C(=O)SCCNC(=O)CCNC(=O)[C@H](O)C(C)(C)COP(=O)([O-])OP(=O)([O-])OC[C@H]1O[C@@H](N2C=NC3=C2N=CN=C3N)[C@H](O)[C@@H]1OP(=O)([O-])[O-]
- NADP(+) (MNXM5; chebi:58349), C21H25N7O17P3, charge -3, SMILES NC(=O)C1=CC=C[N+]([C@@H]2O[C@H](COP(=O)([O-])OP(=O)([O-])OC[C@H]3O[C@@H](N4C=NC5=C4N=CN=C5N)[C@H](OP(=O)([O-])[O-])[C@@H]3O)[C@@H](O)[C@H]2O)=C1
- 3,7,10-Hexadecatrienoyl Coenzyme A (MNXM744429; biggM:3hexdtricoa), C37H56N7O17P3S, charge -4, SMILES CCCCC/C=C\C/C=C\CC/C=C\CC(=O)SCCNC(=O)CCNC(=O)[C@H](O)C(C)(C)COP(=O)([O-])OP(=O)([O-])OC[C@H]1O[C@@H](N2C=NC3=C2N=CN=C3N)[C@H](O)[C@@H]1OP(=O)([O-])[O-]

The same reaction in each source database:
- BiGG FAOXC164C163x (Fatty Acid Beta Oxidation (C16:4->C16:3), Peroxisomal): Nicotinamide adenine dinucleotide phosphate + 3,7,10-Hexadecatrienoyl Coenzyme A = H+ + Nicotinamide adenine dinucleotide phosphate - reduced + 2,4,7,10-Hexadecatetraenoyl Coenzyme A
- BiGG FAOXC164GC163m (Fatty Acid Beta Oxidation (C16:4->C16:3), Mitochondrial): Nicotinamide adenine dinucleotide phosphate + 3,7,10-Hexadecatrienoyl Coenzyme A = H+ + Nicotinamide adenine dinucleotide phosphate - reduced + 2,4,7,10-Hexadecatetraenoyl Coenzyme A
